Organism: Homo sapiens
Source: DisGeNet, disease

Members (6):
1. AQP1, C5AR1, GC, HLA-DRA, NOS2, TNF

Category: Septic Shock